Reaction: cyanide (MNXM1107738) + piperonal (MNXM76941) = 2-(Benzo[d][1,3]dioxol-6-yl)-2(S)-hydroxyacetonitrile (MNXM1137219)
Not balanced or not checked.
Compounds:
- cyanide (MNXM1107738; chebi:17514), CN, charge -1, SMILES [C-]#N
- piperonal (MNXM76941; chebi:8240), C8H6O3, charge 0, SMILES O=CC1=CC=C2OCOC2=C1
- 2-(Benzo[d][1,3]dioxol-6-yl)-2(S)-hydroxyacetonitrile (MNXM1137219; sabiorkM:31472)

The same reaction in each source database:
- SABIO-RK: Cyanide + Piperonal = 2-(Benzo[d][1,3]dioxol-6-yl)-2(S)-hydroxyacetonitrile

Names: (S)-hydroxynitrile lyase
EC numbers: 4.1.2.47 ((S)-hydroxynitrile lyase)
Source identifiers: SABIO-RK 15361
MetaNetX MNXR194821
